Organism: Homo sapiens
Source: Almen2009, classes

Members (4):
AADAC, AADACL3, AADACL4, PNPLA8

Category: 3.1.1